Pathway: hydrogen sulfide biosynthesis
Organism: Shigella boydii serotype 18 (strain CDC 3083-94 / BS512)

Class: Sulfur metabolism

Sub-pathway: sulfite from sulfate
Step 1 of 3: Sulfate adenylyltransferase subunit 2, gene cysD (SbBS512_E3122), UniProt B2TZH9, EC 2.7.7.4
  sulfate + ATP + H(+) = adenosine 5'-phosphosulfate + diphosphate [RHEA:18133]
  Function: With CysN forms the ATP sulfurylase (ATPS) that catalyzes the adenylation of sulfate producing adenosine 5'-phosphosulfate (APS) and diphosphate, the first enzymatic step in sulfur assimilation pathway. APS synthesis involves the formation of a high-energy phosphoric-sulfuric acid anhydride bond driven by GTP hydrolysis by CysN coupled to ATP hydrolysis by CysD.
  Evidence for the pathway: by sequence model
Step 1 of 3: Sulfate adenylyltransferase subunit 1, gene cysN (SbBS512_E3123), UniProt B2TZI0, EC 2.7.7.4
  sulfate + ATP + H(+) = adenosine 5'-phosphosulfate + diphosphate [RHEA:18133]
  Evidence for the pathway: by sequence model
Step 2 of 3: Adenylyl-sulfate kinase, gene cysC (SbBS512_E3124), UniProt B2TZI1, EC 2.7.1.25
  adenosine 5'-phosphosulfate + ATP = 3'-phosphoadenylyl sulfate + ADP + H(+) [RHEA:24152]
  Evidence for the pathway: by sequence model
Step 3 of 3: Phosphoadenosine 5'-phosphosulfate reductase, gene cysH (SbBS512_E3113), UniProt B2TZH2, EC 1.8.4.8
  [thioredoxin]-disulfide + sulfite + adenosine 3',5'-bisphosphate + 2 H(+) = [thioredoxin]-dithiol + 3'-phosphoadenylyl sulfate [RHEA:11724]
  Location: Cytoplasm
  Evidence for the pathway: by sequence model

Sub-pathway: hydrogen sulfide from sulfite (NADPH route)
Step 1 of 1: Sulfite reductase [NADPH] hemoprotein beta-component, gene cysI (SbBS512_E3112), UniProt B2TZH1, EC 1.8.1.2
  hydrogen sulfide + 3 NADP(+) + 3 H2O = sulfite + 3 NADPH + 4 H(+) [RHEA:13801]
  Cofactors: siroheme, [4Fe-4S] cluster
  Function: Component of the sulfite reductase complex that catalyzes the 6-electron reduction of sulfite to sulfide. This is one of several activities required for the biosynthesis of L-cysteine from sulfate.
  Evidence for the pathway: by sequence model
